RPL2A maintains translation fidelity
Organism: Saccharomyces cerevisiae S288C
Type: Gene Ontology causal activity model
Gene products: RPL2A

Activities:
1. structural constituent of ribosome, enabled by RPL2A [direct assay: PMID 18782943]
   part of: maintenance of translational fidelity [PMID 18263608]

2. structural constituent of ribosome, enabled by RPL2A [direct assay: PMID 18782943]
   part of: ribosomal large subunit biogenesis [PMID 18263608]